Dopamine Agonists
Macaca mulatta, Comparative Toxicogenomics Database, MeSH D018491

Dopamine Agonists binds to protein:
- DRD2 (PMID 11543991)
